MNXR195450: Hydroxybenzoate octaprenyltransferase

Reaction: diphosphate (MNXM11) + 3-Octaprenyl-4-hydroxybenzoate (MNXM1368759) + 3 H(+) (MNXM1) = octaprenyl diphosphate (MNXM1372304) + 4-hydroxybenzoate (MNXM164)
Mass and charge balanced.
Compounds:
- diphosphate (MNXM11; chebi:33019), HO7P2, charge -3, SMILES [H]OP(=O)([O-])OP(=O)([O-])[O-]
- 3-Octaprenyl-4-hydroxybenzoate (MNXM1368759; biggM:3ophb), C47H69O3, charge -1, SMILES CC(C)=CCCC(C)=CCCC(C)=CCCC(C)=CCCC(C)=CCCC(C)=CCCC(C)=CCCC(C)=CCC1=CC(C(=O)[O-])=CC=C1O
- H(+) (MNXM1; mnx:PROTON), H, charge 1, SMILES [H+]
- octaprenyl diphosphate (MNXM1372304; chebi:53045), C40H68O7P2, charge 0, SMILES CC(C)=CCCC(C)=CCCC(C)=CCCC(C)=CCCC(C)=CCCC(C)=CCCC(C)=CCCC(C)=CCOP(=O)(O)OP(=O)(O)O
- 4-hydroxybenzoate (MNXM164; chebi:17879), C7H5O3, charge -1, SMILES O=C([O-])C1=CC=C(O)C=C1
EC numbers: 2.5.1.39 (4-hydroxybenzoate polyprenyltransferase)

The same reaction in each source database:
- BiGG HBZOPT (Hydroxybenzoate octaprenyltransferase): 3-Octaprenyl-4-hydroxybenzoate + Diphosphate = 4-Hydroxybenzoate + All-trans-Octaprenyl diphosphate
- BiGG HBZOPTm (Hydroxybenzoateoctaprenyltransferase,mitochondrial): Diphosphate + 3-Octaprenyl-4-hydroxybenzoate = 4-Hydroxybenzoate + All-trans-Octaprenyl diphosphate
- VMH HBZOPT: 4-hydroxybenzoate + all-trans-Octaprenyl diphosphate => Diphosphate + 3-Octaprenyl-4-hydroxybenzoate
